PHAs Metabolism in Pseudomonas putida
Subsystem of Taffi2014 - Extension of metabolic reconstruction of Pseudomonas putida KT2440 with aerobic pathway of PCBs degradation (BioModels MODEL1407250000), a genome-scale metabolic model of Pseudomonas putida. It holds 27 reactions and 5 genes.

reaction | equation | compartment | EC | gene rule | PMID
3HAACOAT100: 3-Hydroxyacyl ACP:CoA Transacylase | (R)-3-Hydroxydecanoyl-[acyl-carrier protein] + CoA ⇌ acyl carrier protein + (R)-Hydroxydecanoyl-CoA | cytoplasm | - | PP_1408 | 9727022, 12200450
3HAACOAT120: 3-Hydroxyacyl ACP:CoA Transacylase | (R)-3-Hydroxydodecanoyl-[acyl-carrier protein] + CoA ⇌ acyl carrier protein + (R)-3-Hydroxydodecanoyl-CoA | cytoplasm | - | PP_1408 | 9727022, 12200450
3HAACOAT121: 3-Hydroxyacyl ACP:CoA Transacylase | (R)-3-hydroxy-cis-dodec-5-enoyl-[acyl-carrier protein] + CoA ⇌ acyl carrier protein + (R)-Hydroxydodecanoyl-5-en-CoA | cytoplasm | - | PP_1408 | 9727022, 12200450
3HAACOAT140: 3-Hydroxyacyl ACP:CoA Transacylase | (R)-3-Hydroxytetradecanoyl-[acyl-carrier protein] + CoA ⇌ acyl carrier protein + (R)-3-hydroxytetradecanoyl-coa | cytoplasm | - | PP_1408 | 9727022, 12200450
3HAACOAT141: 3-Hydroxyacyl ACP:CoA Transacylase | (R)-3-hydroxy-cis-myristol-7-eoyl-[acyl-carrier protein] + CoA ⇌ acyl carrier protein + (R)-3-hydroxy-cis-myristol-7-eoyl-CoA | cytoplasm | - | PP_1408 | 9727022, 12200450
3HAACOAT60: 3-Hydroxyacyl ACP:CoA Transacylase | (R)-3-Hydroxyhexanoyl-[acyl-carrier protein] + CoA ⇌ acyl carrier protein + (R)-Hydroxyhexanoyl-CoA | cytoplasm | - | PP_1408 | 9727022, 12200450
3HAACOAT80: 3-Hydroxyacyl ACP:CoA Transacylase | (R)-3-Hydroxyoctanoyl-[acyl-carrier protein] + CoA ⇌ acyl carrier protein + (R)-Hydroxyoctanoyl-CoA | cytoplasm | - | PP_1408 | 9727022, 12200450
PHAPC80: Poly-(3-hydroxyalkanoate) polymerase | (R)-Hydroxyoctanoyl-CoA + Medium-chain length Polyhydroxyalkanoate growing. → C8:0-Medium-chain length Polyhydroxyalkanoate. + CoA | cytoplasm | - | (PP_5005) or (PP_5003) or (PP_5003) | 12831901, 10066830
DPHAPC80: Poly-(3-hydroxyalkanoate) depolymerase | C8:0-Medium-chain length Polyhydroxyalkanoate. + CoA → (R)-Hydroxyoctanoyl-CoA + Medium-chain length Polyhydroxyalkanoate growing. | cytoplasm | - | PP_5004 | 12831901, 9109378, 10066830
RHACOAR80: (3R)-3-Hydroxyacyl-CoA:NADP+ oxidoreductase | 3-Oxooctanoyl-CoA + H+ + NADPH ⇌ (R)-Hydroxyoctanoyl-CoA + NADP+ | cytoplasm | 1.1.1.36 | PP_1914 | 12831901, 10781572, 10066830
PHAPC100: Poly-(3-hydroxyalkanoate) polymerase | (R)-Hydroxydecanoyl-CoA + Medium-chain length Polyhydroxyalkanoate growing. → C10:0-Medium-chain length Polyhydroxyalkanoate. + CoA | cytoplasm | - | (PP_5005) or (PP_5003) | 12831901, 10066830
DPHAPC100: Poly-(3-hydroxyalkanoate) depolymerase | C10:0-Medium-chain length Polyhydroxyalkanoate. + CoA → (R)-Hydroxydecanoyl-CoA + Medium-chain length Polyhydroxyalkanoate growing. | cytoplasm | - | PP_5004 | 12831901, 9109378, 10066830
RHACOAR100: (3R)-3-Hydroxyacyl-CoA:NADP+ oxidoreductase | 3-Oxodecanoyl-CoA + H+ + NADPH ⇌ (R)-Hydroxydecanoyl-CoA + NADP+ | cytoplasm | 1.1.1.36 | PP_1914 | 12831901, 10781572, 10066830
PHAPC120: Poly-(3-hydroxyalkanoate) polymerase | (R)-3-Hydroxydodecanoyl-CoA + Medium-chain length Polyhydroxyalkanoate growing. → C12:0-Medium-chain length Polyhydroxyalkanoate. + CoA | cytoplasm | - | (PP_5005) or (PP_5003) | 12831901, 10066830
DPHAPC120: Poly-(3-hydroxyalkanoate) depolymerase | C12:0-Medium-chain length Polyhydroxyalkanoate. + CoA → (R)-3-Hydroxydodecanoyl-CoA + Medium-chain length Polyhydroxyalkanoate growing. | cytoplasm | - | PP_5004 | 12831901, 9109378, 10066830
RHACOAR120: (R)-Hydroxyacyl-CoA:NADP oxidoreductase | 3-Oxododecanoyl-CoA + H+ + NADPH ⇌ (R)-3-Hydroxydodecanoyl-CoA + NADP+ | cytoplasm | 1.1.1.36 | PP_1914 | 12831901, 10781572, 10066830
PHAPC121: Poly-(3-hydroxyalkanoate) polymerase | (R)-Hydroxydodecanoyl-5-en-CoA + Medium-chain length Polyhydroxyalkanoate growing. → C12:1-Medium-chain length Polyhydroxyalkanoate. + CoA | cytoplasm | - | (PP_5005) or (PP_5003) | 12831901, 10066830
DPHAPC121: Poly-(3-hydroxyalkanoate) depolymerase | C12:1-Medium-chain length Polyhydroxyalkanoate. + CoA → (R)-Hydroxydodecanoyl-5-en-CoA + Medium-chain length Polyhydroxyalkanoate growing. | cytoplasm | - | PP_5004 | 12831901, 9109378, 10066830
PHAPC140: Poly-(3-hydroxyalkanoate) polymerase | (R)-3-hydroxytetradecanoyl-coa + Medium-chain length Polyhydroxyalkanoate growing. → C14:0-Medium-chain length Polyhydroxyalkanoate. + CoA | cytoplasm | - | (PP_5003) or (PP_5005) | 12831901, 10066830
DPHAPC140: Poly-(3-hydroxyalkanoate) depolymerase | C14:0-Medium-chain length Polyhydroxyalkanoate. + CoA → (R)-3-hydroxytetradecanoyl-coa + Medium-chain length Polyhydroxyalkanoate growing. | cytoplasm | - | PP_5004 | 12831901, 9109378, 10066830
RHACOAR140: (3R)-3-Hydroxyacyl-CoA:NADP+ oxidoreductase | 3-Oxotetradecanoyl-CoA + H+ + NADPH ⇌ (R)-3-hydroxytetradecanoyl-coa + NADP+ | cytoplasm | 1.1.1.36 | PP_1914 | 12831901, 10781572, 10066830
PHAPC141: Poly-(3-hydroxyalkanoate) polymerase | (R)-3-hydroxy-cis-myristol-7-eoyl-CoA + Medium-chain length Polyhydroxyalkanoate growing. → C14:1-Medium-chain length Polyhydroxyalkanoate. + CoA | cytoplasm | - | (PP_5003) or (PP_5005) | 12831901, 10066830
DPHAPC141: Poly-(3-hydroxyalkanoate) depolymerase | C14:1-Medium-chain length Polyhydroxyalkanoate. + CoA → (R)-3-hydroxy-cis-myristol-7-eoyl-CoA + Medium-chain length Polyhydroxyalkanoate growing. | cytoplasm | - | PP_5004 | 12831901, 9109378, 10066830
PHAPC60: Poly-(3-hydroxyalkanoate) polymerase | (R)-Hydroxyhexanoyl-CoA + Medium-chain length Polyhydroxyalkanoate growing. → C6:0-Medium-chain length Polyhydroxyalkanoate + CoA | cytoplasm | - | (PP_5003) or (PP_5005) | 12831901, 10066830
DPHAPC60: Poly-(3-hydroxyalkanoate) depolymerase | C6:0-Medium-chain length Polyhydroxyalkanoate + CoA → (R)-Hydroxyhexanoyl-CoA + Medium-chain length Polyhydroxyalkanoate growing. | cytoplasm | - | PP_5004 | 12831901, 9109378, 10066830
RHACOAR60: (3R)-3-Hydroxyacyl-CoA:NADP+ oxidoreductase | 3-Oxohexanoyl-CoA + H+ + NADPH ⇌ (R)-Hydroxyhexanoyl-CoA + NADP+ | cytoplasm | 1.1.1.36 | PP_1914 | 12831901, 10781572, 10066830
PHA: PHA plus | C10:0-Medium-chain length Polyhydroxyalkanoate. + C12:0-Medium-chain length Polyhydroxyalkanoate. + C6:0-Medium-chain length Polyhydroxyalkanoate + C8:0-Medium-chain length Polyhydroxyalkanoate. ⇌ Medium-chain length Polyhydroxyalkanoate (Total) | cytoplasm | - | - | -

Genes: PP_1408, PP_5004, PP_5005, PP_5003, PP_1914